# Azelastine Drug Metabolism Action Pathway (SMP0143402, PW145070)

Organism: Homo sapiens
Category: Metabolite Pathway / Drug Action

## Compounds and other labels in the diagram
Azelastine